Chorismate biosynthesis in Pseudoalteromonas atlantica (strain T6c / ATCC BAA-1087)

Class: Metabolic intermediate biosynthesis

Sub-pathway: chorismate from D-erythrose 4-phosphate and phosphoenolpyruvate
Step 2 of 7: 3-dehydroquinate synthase, gene aroB (Patl_0665), UniProt Q15Y44, EC 4.2.3.4
  7-phospho-2-dehydro-3-deoxy-D-arabino-heptonate = 3-dehydroquinate + phosphate [RHEA:21968]
  Cofactors: Co(2+), Zn(2+), NAD(+)
  Location: Cytoplasm
  Function: Catalyzes the conversion of 3-deoxy-D-arabino-heptulosonate 7-phosphate (DAHP) to dehydroquinate (DHQ).
  Evidence for the pathway: by sequence model
Step 4 of 7: Shikimate dehydrogenase (NADP(+)), gene aroE (Patl_0031), UniProt Q15ZX4, EC 1.1.1.25
  shikimate + NADP(+) = 3-dehydroshikimate + NADPH + H(+) [RHEA:17737]
  Evidence for the pathway: by sequence model
Step 5 of 7: Shikimate kinase, gene aroK (Patl_0666), UniProt Q15Y43, EC 2.7.1.71
  shikimate + ATP = 3-phosphoshikimate + ADP + H(+) [RHEA:13121]
  Cofactors: Mg(2+)
  Location: Cytoplasm
  Function: Catalyzes the specific phosphorylation of the 3-hydroxyl group of shikimic acid using ATP as a cosubstrate.
  Evidence for the pathway: by sequence model
Step 6 of 7: 3-phosphoshikimate 1-carboxyvinyltransferase, gene aroA (Patl_2468), UniProt Q15T04, EC 2.5.1.19
  3-phosphoshikimate + phosphoenolpyruvate => 5-O-(1-carboxyvinyl)-3-phosphoshikimate + phosphate [RHEA:21256]
  Location: Cytoplasm
  Evidence for the pathway: by sequence model
Step 7 of 7: Chorismate synthase, gene aroC (Patl_1541), UniProt Q15VM5, EC 4.2.3.5
  5-O-(1-carboxyvinyl)-3-phosphoshikimate = chorismate + phosphate [RHEA:21020]
  Cofactors: FMNH2
  Function: Catalyzes the anti-1,4-elimination of the C-3 phosphate and the C-6 proR hydrogen from 5-enolpyruvylshikimate-3-phosphate (EPSP) to yield chorismate, which is the branch point compound that serves as the starting substrate for the three terminal pathways of aromatic amino acid biosynthesis. This reaction introduces a second double bond into the aromatic ring system.
  Evidence for the pathway: by sequence model
